MNXR191426: Iron transport from ferric dicitrate via ABC system periplasm

Reaction: Fe(III)dicitrate (MNXM1107801) [side 1] + H(+) (MNXM1) [side 1] + ADP (MNXM40333) [side 1] + phosphate (MNXM9) [side 1] = Fe(III)dicitrate (MNXM1107801) [side 2] + ATP (MNXM3) [side 1] + H2O (WATER) [side 1]
Mass and charge balanced. Transport between compartments.
EC numbers: 3.6.3.34 (Transferred entry: 7.2.2.16); 7.2.2.r

The same reaction in each source database:
- BiGG FE3DCIT2abcpp (Iron transport from ferric dicitrate via ABC system periplasm): ADP C10H12N5O10P2 [cytosol] + H+ [cytosol] + Phosphate [cytosol] + Fe(III)dicitrate [cytosol] = ATP C10H12N5O13P3 [cytosol] + H2O H2O [cytosol] + Fe(III)dicitrate [periplasm]
- ModelSEED rxn05189 (Fe(III)dicitrate-ABC transport; ABC-9-RXN.cp): H2O [inside] + ATP [inside] + Fe(III)dicitrate [outside] = ADP [inside] + Phosphate [inside] + H+ [inside] + Fe(III)dicitrate [inside]
- ModelSEED rxn27655 (ABC-9-RXN.cp; Fe(III)dicitrate-ABC transport): H2O [inside] + ATP [inside] + Fe(III)dicitrate [outside] = ADP [inside] + Phosphate [inside] + H+ [inside] + Fe(III)dicitrate [inside]
